Regulon: MerR regulon
Species: Comamonas testosteroni KF-1
Database: RegPrecise 3
Biological process: Mercury resistance
Effector: Mercury ion, (Hg2+)
Regulator family: MerR
Regulator locus tag: CtesDRAFT_1788
Regulog: MerR - Comamonadaceae
Regulator type: Transcription factor
Regulation mode: activator
Size: 6 genes in 1 operons
Method: comparative genomics reconstruction; positions are relative to the first gene's start codon

Regulated operons:
- merT-merP-merC-merA-merD-merE. Site: ACTCCGTACATAACTACGGAAG at -63 (score 6.3). Genes: merT (CtesDRAFT_1787): Mercury uptake inner membane protein; merP (CtesDRAFT_1786): Periplasmic mercury (+2) binding protein; merC (CtesDRAFT_1785): Mercury uptake inner membane protein; merA (CtesDRAFT_1784): Mercuric ion reductase (EC 1.16.1.1); merD (CtesDRAFT_1783): Mercuric resistance operon coregulator; merE (CtesDRAFT_1782): Putative mercury resistance protein.
